Estradiol
Serranidae, Comparative Toxicogenomics Database, MeSH D004958

Estradiol results in increased expression of mRNA:
- ESR1 (PMID 30716354)

Interactions in context:
- ochratoxin A affects the reaction [Estradiol results in increased expression of ESR1 mRNA] (PMID 30716354)
- Tamoxifen affects the reaction [ochratoxin A affects the reaction [Estradiol results in increased expression of ESR1 mRNA]] (PMID 30716354)
